Relations of Homo sapiens SRSF1 in PhosphoSitePlus, through Pathway Commons

SRSF1 has its phosphorylation controlled by PRKAA1 [PMID 23186163, 32453427, 36417875]; PRKAB1 [PMID 23186163, 32453427, 36417875]; PRKACA [PMID 22393468, 23186163, 23749302, 27251275]; PRKAG2 [PMID 23186163, 32453427, 36417875]; SRPK1 [PMID 17287340, 18155240, 18220336, 18658135, 18669648, 19651622 and 25 more].